3,5-di-tert-butylchalcone 4'-carboxylic acid
Oryctolagus cuniculus, Comparative Toxicogenomics Database, MeSH C054189

3,5-di-tert-butylchalcone 4'-carboxylic acid results in decreased activity of protein:
- TGM1 (PMID 2884032)

Effects on cell and tissue processes:
- 3,5-di-tert-butylchalcone 4'-carboxylic acid affects cholesterol metabolic process, in Trachea, Epithelial Cells, Cells, Cultured (PMID 2884032)
- [3,5-di-tert-butylchalcone 4'-carboxylic acid affects cholesterol metabolic process] which results in decreased abundance of cholesteryl sulfate, in Trachea, Epithelial Cells, Cells, Cultured (PMID 2884032)
- 3,5-di-tert-butylchalcone 4'-carboxylic acid results in decreased positive regulation of epithelial cell differentiation, in Trachea, Epithelial Cells, Cells, Cultured (PMID 2884032)
